PSEN1: pathway-derived functional interactions
Reactome functional interaction network. Organism: Homo sapiens.

- PSEN1 acts on [activation, catalysis] CTNNB1, NOTCH1, NOTCH2, TRAF6.
- PSEN1 acts on [activation] CNTN1, DNER, DTX1, FBXW11, SDC3, SORT1, ZNF274.
- PSEN1 acts on [catalysis] APP, CD44, CDH1, CDH3, EPHB1, EPHB2, EPHB3, EPHB4, EPHB6, ERBB4, ERN1, ITGB3BP, LRP1, LRP1B, LRP2, LRP3, LRP4, LRP5, LRP6, NGF, NGFR, NOTCH3, NOTCH4, TGFBR3, TRPC1, TRPC4, TRPC5, TRPC6, TRPC7, YBX1.
- PSEN1 is acted on by [expression control] CREB1, ELK1, ETS1, ETS2, SP1.
- PSEN1 is functionally linked, without direction, to [same complex, shared input] APH1B, NCSTN, PSEN2, PSENEN.
- PSEN1 is functionally linked, without direction, to [same complex] APH1A.